Organism: Homo sapiens
Source: DIANA-TarBase

Experimentally supported targets (38):
- PRPS1 (phosphoribosyl pyrophosphate synthetase 1)
- YWHAZ (tyrosine 3-monooxygenase/tryptophan 5-monooxygenase activation protein zeta)
- PPP2R5C (protein phosphatase 2 regulatory subunit B'gamma)
- GDE1 (glycerophosphodiester phosphodiesterase 1)
- RIF1 (replication timing regulatory factor 1)
- TCF7L2 (transcription factor 7 like 2)
- DBT (dihydrolipoamide branched chain transacylase E2)
- KLHDC10 (kelch domain containing 10)
- TNRC6A (trinucleotide repeat containing adaptor 6A)
- ZZEF1 (zinc finger ZZ-type and EF-hand domain containing 1)
- CCNG1 (cyclin G1)
- SCAF11 (SR-related CTD associated factor 11)
- SAMD12 (sterile alpha motif domain containing 12)
- ZYG11B (zyg-11 family member B, cell cycle regulator)
- ZNF33B (zinc finger protein 33B)
- SLC22A5 (solute carrier family 22 member 5)
- USP44 (ubiquitin specific peptidase 44)
- BGN (biglycan)
- REG3A (regenerating family member 3 alpha)
- BLTP2 (bridge-like lipid transfer protein family member 2)
- PRDX3 (peroxiredoxin 3)
- SEC23B (SEC23 homolog B, COPII component)
- HSP90AB1 (heat shock protein 90 alpha family class B member 1)
- CHD4 (chromodomain helicase DNA binding protein 4)
- UBR7 (ubiquitin protein ligase E3 component n-recognin 7)
- CACNA1A (calcium voltage-gated channel subunit alpha1 A)
- CHP1 (calcineurin like EF-hand protein 1)
- KDELR2 (KDEL endoplasmic reticulum protein retention receptor 2)
- PRPF39 (pre-mRNA processing factor 39)
- HIPK2 (homeodomain interacting protein kinase 2)
- ERO1B (endoplasmic reticulum oxidoreductase 1 beta)
- PITPNA (phosphatidylinositol transfer protein alpha)
- PIK3CB (phosphatidylinositol-4,5-bisphosphate 3-kinase catalytic subunit beta)
- ANXA5 (annexin A5)
- MYADM (myeloid associated differentiation marker)
- MACF1 (microtubule actin crosslinking factor 1)
- DDX6 (DEAD-box helicase 6)
- DNAJA4 (DnaJ heat shock protein family (Hsp40) member A4)

microRNA: hsa-miR-383-5p
